Ell2 (MGI:MGI:2183438)
Organism: Mus musculus
Type: Gene Ontology causal activity model

Annotated activities:
- Ell2 acts causally upstream of or within transcription elongation by RNA polymerase II [sequence orthology: GO_REF:0000008]
- Ell2 acts causally upstream of or within positive regulation of transcription elongation by RNA polymerase II [sequence orthology: GO_REF:0000008]